MNXR134798: protoheme IX farnesyltransferase

Reaction: diphosphate + hemeO = (2E,6E)-farnesyl diphosphate + Heme + H2O
Mass and charge balanced.
EC numbers: 2.5.1.-

The same reaction in each source database:
- ModelSEED rxn05120 (protoheme IX farnesyltransferase; Heme O synthase; R07411; heme o biosynthesis; protoheme ix farnesyltransferase): H2O + Heme + Farnesyldiphosphate = PPi + H+ + hemeO
- ModelSEED rxn08707 (Heme O synthase, mitochondrial; HEMEOSm; Heme O synthase; heme o biosynthesis; protoheme IX farnesyltransferase; protoheme ix farnesyltransferase): H2O + Heme + Farnesyldiphosphate = PPi + H+ + hemeO
- ModelSEED rxn13932 (Heme O synthase; HEMEOS; heme o biosynthesis; protoheme IX farnesyltransferase; protoheme ix farnesyltransferase): H2O + Heme + Farnesyldiphosphate = PPi + H+ + hemeO
- ModelSEED rxn13942 (Heme O synthase; heme o biosynthesis; protoheme IX farnesyltransferase; protoheme ix farnesyltransferase): H2O + Heme + Farnesyldiphosphate = PPi + H+ + hemeO
- ModelSEED rxn19887 (heme o biosynthesis; HEMEOSYN-RXN.p; Heme O synthase; protoheme IX farnesyltransferase; protoheme ix farnesyltransferase): H2O + Heme + Farnesyldiphosphate = PPi + H+ + hemeO
- ModelSEED rxn38143 (heme o biosynthesis; HEMEOSYN-RXN.e; Heme O synthase; protoheme IX farnesyltransferase; protoheme ix farnesyltransferase): H2O + Heme + Farnesyldiphosphate = PPi + H+ + hemeO
